# hsa-miR-589-3p

Organism: Mus musculus
Source: miRTarBase
Content: experimentally tested microRNA to target interactions; genes are those of the organism named

Weak evidence from HITS-CLIP聽, PMID 24038734 (1):
Map1b
